linear furanocoumarin biosynthesis

Source: MetaCyc pathway diagram

Processes:
1. umbelliferone + DMAPP => demethylsuberosin + diphosphate
   catalysed by: dimethylallyl diphosphate:umbelliferone dimethylallyltransferase [endoplasmic reticulum membrane]
2. demethylsuberosin + a reduced [NADPH-hemoprotein reductase] + O2 => (+)-marmesin + H2O + an oxidized [NADPH-hemoprotein reductase]
   catalysed by: marmesin synthase [endoplasmic reticulum membrane] (inhibited by tetcyclacis [endoplasmic reticulum membrane], ancymidol [endoplasmic reticulum membrane], CO [endoplasmic reticulum membrane], ketoconazole [endoplasmic reticulum membrane])
3. O2 + (+)-marmesin + NADPH + H+ => 2 H2O + psoralen + NADP+ + acetone
   catalysed by: 17068340 [endoplasmic reticulum lumen] (inhibited by CO [endoplasmic reticulum lumen], tetcyclacis [endoplasmic reticulum lumen], ketoconazole [endoplasmic reticulum lumen])
4. H+ + psoralen + O2 + NADPH => H2O + bergaptol + NADP+
   catalysed by: psoralen 5-monooxygenase [endoplasmic reticulum membrane] (needs or is activated by tetcyclacis [endoplasmic reticulum membrane], ancymidol [endoplasmic reticulum membrane]) (inhibited by CO [endoplasmic reticulum membrane])
5. SAM + bergaptol => H+ + SAH + bergapten
   catalysed by: bergaptol O-methyltransferase

Identifier: PWY-5365
